Enzyme: coenzyme F420H2 oxidase
EC 1.5.3.22
Class: Oxidoreductases > Acting on the CH-NH group of donors > With oxygen as acceptor
Systematic name: reduced coenzyme F420:oxygen oxidoreductase
Also called: FprA

Reaction:
* 2 reduced coenzyme F420 + O2 = 2 oxidized coenzyme F420 + 2 H2O

Reactions in KEGG:
* 2 Reduced coenzyme F420 + Oxygen <=> 2 Coenzyme F420 + 2 H2O (R10602)

Substrates:
* reduced coenzyme F420; O2

Products:
* oxidized coenzyme F420; H2O

Comment:
* The enzyme contains FMN and a binuclear iron center. The enzyme from the archaeon Methanothermobacter marburgensis is Si-face specific with respect to C-5 of coenzyme F420 [2].

Orthologs:
* coenzyme F420H2 oxidase (fprA, K19817)

History:
* EC 1.5.3.22 created 2013

References:
* Seedorf H et al. F420H2 oxidase (FprA) from Methanobrevibacter arboriphilus, a coenzyme F420-dependent enzyme involved in O2 detoxification. Arch Microbiol 182:126-37 (2004) PMID:15340796
* Seedorf H et al. Si-face stereospecificity at C5 of coenzyme F420 for F420H2 oxidase from methanogenic Archaea as determined by mass spectrometry. FEBS J 272:5337-42 (2005) PMID:16218963
* Seedorf H et al. Structure of coenzyme F420H2 oxidase (FprA), a di-iron flavoprotein from methanogenic Archaea catalyzing the reduction of O2 to H2O. FEBS J 274:1588-99 (2007) PMID:17480207
